Measured equilibrium constants and enthalpies of enzyme-catalysed reactions
UDP-D-glucuronate(aq) = UDP-D-galacturonate(aq)
  Feingold D.S.; Neufeld E.F.; Hassid W.Z.; J. Biol. Chem.; 235 910 (1960). Method: electrophoresis and radioactivity. Buffer: Tris (0.08 mol dm-3) + HCl.
  - K' 1.1, T 310.15 K, pH 7.5, rating B
UDP-D-glucuronate(aq) = UDP-D-galacturonate(aq)
  99MUN/LOP Method: chromatography.
  - K' 1.3, T 310.15 K, pH 7.5, rating B
UDP-D-glucuronate(aq) = UDP-D-galacturonate(aq)
  Gaunt M.A.; Maitra E.S.; Ankel H.; J. Biol. Chem.; 249 2366 (1974). Method: radioactivity. Buffer: Tris (0.1 mol dm-3) + HCl.
  - K' 2.6, T 298.15 K, pH 7.5, rating B

Thermodynamics of the reactions of UDPglucuronate 4-epimerase (EC 5.1.3.6), NIST TECRDB.